References for The Holin LLH (Holin LLH) Family (TC 1.E.26)

Gindreau, E. and A. Lonvaud-Funel. (1999). Molecular analysis of the region encoding the lytic system from Oenococcus oeni temperate bacteriophage phi 10MC. FEMS Microbiol. Lett. 171: 231-238.
Guo, T., C. Zhang, W. Liu, S. Wang, and J. Kong. (2015). Functional analysis of the N-terminal region of endolysin Lyb5 encoded by Lactobacillus fermentum bacteriophage φPYB5. Int J Food Microbiol 203: 1-7.
van der Ploeg, J.R. (2007). Genome sequence of Streptococcus mutans bacteriophage M102. FEMS Microbiol. Lett. 275: 130-138.
Wang, S., J. Kong, and X. Zhang. (2008). Identification and characterization of the two-component cell lysis cassette encoded by temperate bacteriophage phiPYB5 of Lactobacillus fermentum. J Appl Microbiol 105: 1939-1944.
Yuan, W., Y. Zhang, G. Wang, J. Bai, X. Wang, Y. Li, and P. Jiang. (2016). Genomic and proteomic characterization of SE-I, a temperate bacteriophage infecting Erysipelothrix rhusiopathiae. Arch Virol 161: 3137-3150.